Organism: Homo sapiens

Regulation collected from pathway and interaction resources:
1. TNK2 (Activated CDC42 kinase 1) acts on [this gene product] [HPRD, PhosphoPoint, SPIKE; PMID 16169070, 17145710]

Intercellular roles and location: intracellular

Target: ITFG2
Identifier: Q969R8
Protein name: KICSTOR complex protein ITFG2